Curated chemical-gene interactions, Comparative Toxicogenomics Database
Organism: Homo sapiens

The compound results in increased expression of protein:
- CAT, FOXO3, SIRT1, SOD1, SOD2 (PMID 26271894)

The compound results in increased expression of mRNA:
- CAT, SOD1 (PMID 26271894)

Interactions in context:
- dorsomorphin inhibits the reaction [the compound inhibits the reaction [APP protein results in decreased expression of FOXO3 protein]] (PMID 26271894)
- dorsomorphin inhibits the reaction [the compound inhibits the reaction [APP protein results in decreased expression of SIRT1 protein]] (PMID 26271894)
- [the compound co-treated with APP protein] results in increased expression of CAT protein (PMID 26271894)
- [the compound co-treated with APP protein] results in increased expression of SOD1 protein (PMID 26271894)
- the compound inhibits the reaction [APP protein results in decreased expression of and affects the localization of FOXO3 protein] (PMID 26271894)
- the compound inhibits the reaction [APP protein results in decreased expression of CAT mRNA] (PMID 26271894)
- the compound inhibits the reaction [APP protein results in decreased expression of SIRT1 protein] (PMID 26271894)
- the compound inhibits the reaction [APP protein results in decreased expression of SOD1 mRNA] (PMID 26271894)
- the compound inhibits the reaction [APP protein results in decreased expression of SOD1 protein] (PMID 26271894)
- the compound inhibits the reaction [APP protein results in decreased expression of SOD2 mRNA] (PMID 26271894)
- the compound inhibits the reaction [APP protein results in increased cleavage of CASP3 protein] (PMID 26271894)
- the compound inhibits the reaction [APP protein results in increased cleavage of PARP1 protein] (PMID 26271894)

Effects on cell and tissue processes:
- dorsomorphin inhibits the reaction [the compound inhibits the reaction [APP protein results in increased apoptotic process]], in Brain, Cell Line, Tumor (PMID 26271894)
- the compound inhibits the reaction [APP protein results in increased apoptotic process], in Brain, Cell Line, Tumor (PMID 26271894)
- dorsomorphin inhibits the reaction [the compound inhibits the reaction [APP protein results in decreased cell population proliferation]], in Brain, Cell Line, Tumor (PMID 26271894)
- the compound inhibits the reaction [APP protein results in decreased cell population proliferation], in Brain, Cell Line, Tumor (PMID 26271894)
- the compound inhibits the reaction [APP protein results in increased reactive oxygen species biosynthetic process], in Brain, Cell Line, Tumor (PMID 26271894)
- the compound inhibits the reaction [APP protein affects regulation of mitochondrial membrane potential], in Brain, Cell Line, Tumor (PMID 26271894)

Compound: Hydrogen (MeSH D006859)
